MNXR199401: reaction in the MetaNetX namespace

Reaction: H(+) + a cytosine in DNA + H2O = a uracil in DNA + NH4(+)
Mass and charge balanced.
Compounds:
- H(+) (MNXM1; mnx:PROTON), H, charge 1, SMILES [H+]
- a cytosine in DNA (MNXM726894; metacycM:DNA-Cytosines), C9H11N3O10P2*2, charge -2, SMILES [*]OP(=O)([O-])OC[C@H]1O[C@@H](N2C=CC(N)=NC2=O)C[C@@H]1OP(=O)([O-])O[*]
- H2O (WATER; mnx:WATER), H2O, charge 0, SMILES [H]O[H]
- a uracil in DNA (MNXM726996; metacycM:DNA-with-Uracils), C9H10N2O11P2*2, charge -2, SMILES [*]OP(=O)([O-])OC[C@H]1O[C@@H](N2C=CC(=O)NC2=O)C[C@@H]1OP(=O)([O-])O[*]
- NH4(+) (MNXM729302; chebi:28938), H4N, charge 1, SMILES [H][N+]([H])([H])[H]

The same reaction in each source database:
- MetaCyc RXN-22577: a cytosine in DNA + H2O => a uracil in DNA + ammonia
